Construction of “KEGG pathway-target” network
Combination of RNA-sequencing data analysis, network pharmacology, molecular docking techniques to investigate the mechanism of Prunella vulgaris L. in the treatment of non-small cell lung cancer. Yanggang Dan, et al. Discov Oncol. 2025 Dec;16(NA). PMC12069211, F9

Construction of “KEGG pathway-target” network. A The pathway-target network diagram was constructed using Cytoscape 3.9.0 software. V-shaped nodes represent pathways, and circular nodes represent targets. Both the size of the node and the depth of the color represent the size of the degree value. B Degree value statistics of the targets in the pathway-target network. C Distribution of the key targets in HIF-1 signaling pathway

Text mining of the figure suggests these Homo sapiens genes: AKT1, NOS2, CAMK2B, XDH, AR, CHRM2, TLR4, MAFK, CA13, ABCG2, ABCB1, CYP1B1, ESR1, CDK6, MMP9, HSD17B2, AKR1C1, HSD11B1, ALOX5, CA4, PFKFB3, AKR1C4, VILL, REL, CA1, TH, MMP13, ACHE, PTGES, AKR1B10, PDE4D
